Organism: Escherichia coli K-12 MG1655
Source: EcoCyc 27.1

Reactions in order:
1. NAD+ + ethylene glycol <=> H+ + glycolaldehyde + NADH (EC 1.1.1.77)
   enzyme: glycolaldehyde reductase, encoded by fucO (b2799); cofactors: Fe2+; inhibited by Zn2+; Km glycolaldehyde 480 µM, NADH 2.7 µM, ethylene glycol 7000 µM; evidence: experimental, PMID 4306747, 9851711
2. H2O + NAD+ + glycolaldehyde => 2 H+ + NADH + glycolate (EC 1.2.1.21)
   enzyme: glycolaldehyde dehydrogenase, encoded by aldA (b1415); inhibited by Zn2+, glycolaldehyde; Km 1-propanal 240 µM, glycolaldehyde 140 µM, 1-propanal 250 µM, NAD+ 40 µM, NAD+ 280 µM, glycolaldehyde 380 µM; kcat 1-propanal 1.8 /s, glycolaldehyde 18.3333 /s; evidence: experimental, PMID 6336729, 6345530, 3308886, 16731973, 18218709. Note: Kinetic data was also measured by [PMID 16731973].

Genes (2): fucO, aldA

Pathway name: ethylene glycol degradation

Identifier: PWY0-1280
Pathway class: Alcohols Degradation
Part of: superpathway of glycol metabolism and degradation
Linked pathways: glycolate -> glycolate and glyoxylate degradation I
Evidence: experimental

Summary:
Although wild-type E. coli is unable to utilize ethylene glycol as a carbon source, mutant strains can be isolated that can utilize it. Such strains carry two regulatory mutations: one that elevates the levels of propanediol oxidoreductase, the normal function of which is to metabolize propanediol, and the other that elevates the levels of aldehyde reductases, an enzyme of low specificity which participates in the degradation of fucose [PMID 6336729]. 

Review: Clark, D.P. and J. E. Cronan, EcoSal Module 3.4.4
